Reaction: dolichyl phosphate (MNXM1107957) + D-mannose (MNXM1364107) = dolichyl beta-D-mannosyl phosphate (MNXM733595) + H2O (WATER)
Mass and charge balanced.

The same reaction in each source database:
- KEGG: Dolichyl phosphate D-mannose + H2O <=> Dolichyl phosphate + D-Mannose
- ModelSEED: H2O + Dolichyl phosphate D-mannose = H+ + D-Mannose + Dolichyl phosphate

Names: dolichyl-beta-D-mannosyl-phosphate dolichylphosphohydrolase; Dolichyl-beta-D-mannosyl-phosphate dolichylphosphohydrolase; R01328; dolichylphosphate-mannose phosphodiesterase
EC numbers: 3.1.4.49 (dolichylphosphate-mannose phosphodiesterase)
Source identifiers: KEGG R01328, ModelSEED rxn11553
MetaNetX MNXR147241
